Ortholog: ginsenoside 20-O-glucosyltransferase
KEGG ortholog K23520
Symbol: UGTPg1
EC: 2.4.1.363

[Reactions catalysed]
UDP-glucose + Protopanaxadiol <=> UDP + Ginsenoside C-K (R12382)

[Pathways]
Biosynthesis of various plant secondary metabolites (map00999)
Biosynthesis of secondary metabolites (map01110)

[Functional classification]
KEGG Orthology (KO) > Brite Hierarchies > Protein families: metabolism > Glycosyltransferases
Enzymes > 2. Transferases > 2.4  Glycosyltransferases > 2.4.1  Hexosyltransferases > 2.4.1.363  ginsenoside 20-O-glucosyltransferase
Glycosyltransferases > Others > Hydrophobic molecule

[Cross-references]
CAZy: GT1

[References]
Yan X et al. Production of bioactive ginsenoside compound K in metabolically engineered yeast. Cell Res 24:770-3 (2014) doi:10.1038/cr.2014.28
